Molybdopterin biosynthesis in Bacillus velezensis (strain DSM 23117 / BGSC 10A6 / LMG 26770 / FZB42) (Bacillus amyloliquefaciens subsp. plantarum)

Class: Cofactor biosynthesis

Member: GTP 3',8-cyclase, gene moaA (RBAM_033870), UniProt A7Z9P0, EC 4.1.99.22
  GTP + AH2 + S-adenosyl-L-methionine = (8S)-3',8-cyclo-7,8-dihydroguanosine 5'-triphosphate + 5'-deoxyadenosine + L-methionine + A + H(+) [RHEA:49576]
  Cofactors: [4Fe-4S] cluster
  Function: Catalyzes the cyclization of GTP to (8S)-3',8-cyclo-7,8-dihydroguanosine 5'-triphosphate.
  Evidence for the pathway: by sequence model
Member: Cyclic pyranopterin monophosphate synthase, gene moaC (RBAM_006410), UniProt A7Z200, EC 4.6.1.17
  (8S)-3',8-cyclo-7,8-dihydroguanosine 5'-triphosphate = cyclic pyranopterin phosphate + diphosphate [RHEA:49580]
  Function: Catalyzes the conversion of (8S)-3',8-cyclo-7,8-dihydroguanosine 5'-triphosphate to cyclic pyranopterin monophosphate (cPMP).
  Evidence for the pathway: by sequence model
